UDP-N-acetyl-d-glucosamine 6-Dehydrogenase (wbpA, PA3159)

Organism: Pseudomonas aeruginosa PAO1
Location: Outer Membrane Vesicle
General function: polysaccharide biosynthetic process, oxidation-reduction process, O antigen biosynthetic process
Specific function: oxidoreductase activity, acting on the CH-OH group of donors, NAD or NADP as acceptor, NAD binding, UDP-N-acetylglucosamine 6-dehydrogenase activity, NADH dehydrogenase activity

Gene Ontology:
Function: oxidoreductase activity, acting on the CH-OH group of donors, NAD or NADP as acceptor; NAD binding; UDP-N-acetylglucosamine 6-dehydrogenase activity; NADH dehydrogenase activity
Process: polysaccharide biosynthetic process; oxidation-reduction process; O antigen biosynthetic process